Biotransformation rule bt0347: 5-(hydroxymethyl)oxepan-2-one derivative -> 6-(2-hydroxyethyl)tetrahydro-2H-pyran-2-one derivative (EAWAG-BBD)

Aerobic Likelihood: Very likely
EAWAG-BBD Reaction(s):
spontaneous
Comments:
Based on M. D. Mihovilovic (2006) Curr Org Chem 10:1265-1287.